(4S,6S,7R,8S)-7,10-dihydroxy-8-(hydroxymethyl)-2,5-diazatricyclo[7.4.0.04,6]trideca-1(9),10,12-triene-12-carboxy-[acp] (cpd48884) in ModelSEED biochemistry

formula C27H41N5O12PR2S, charge 1; SMILES *[NH2+][C@@H](COP(=O)([O-])OCC(C)(C)[C@@H](O)C(=O)NCCC(=O)NCCSC(=O)c1cc(O)c2c(c1)NC[C@@H]1[NH2+][C@@H]1[C@H](O)[C@@H]2CO)C(*)=O

MetaCyc Pre-Mitomycin-C-ACP

Formed in:
- 3-{[(2S,3S,4S,5R)-2-amino-3,4,6-trihydroxy-5-phosphohexyl]amino}-5-hydroxybenzoyl-[acp] <=> H2O + Phosphate + (4S,6S,7R,8S)-7,10-dihydroxy-8-(hydroxymethyl)-2,5-diazatricyclo[7.4.0.04,6]trideca-1(9),10,12-triene-12-carboxy-[acp] (rxn59436)
Consumed in:
- H2O + (4S,6S,7R,8S)-7,10-dihydroxy-8-(hydroxymethyl)-2,5-diazatricyclo[7.4.0.04,6]trideca-1(9),10,12-triene-12-carboxy-[acp] <=> ACP + 9alpha-mitosane core (rxn57601)
- H2O + (4S,6S,7R,8S)-7,10-dihydroxy-8-(hydroxymethyl)-2,5-diazatricyclo[7.4.0.04,6]trideca-1(9),10,12-triene-12-carboxy-[acp] <=> ACP + 9beta-mitosane core (rxn58221)